BMP signaling in OP
Insights into the bone morphogenetic protein signaling in musculoskeletal disorders: Mechanisms and crosstalk. Bo Chen, et al. J Orthop Translat. 2025 May;52(NA). PMC12145526, F3

Mechanism of BMP signaling in OP. Bone homeostasis is essential in the pathological processes associated with OP. MSCs may develop into pre-osteoblasts, which then mature into osteoblasts, and pre-osteoblasts can also become osteoclasts. The BMP signaling system regulates a complicated set of differentiation events. Furthermore, BMP's interaction with the Wnt/β-catenin signaling pathway has a major impact on osteoblast marker expression. Concurrently, osteoclast activity is controlled by inflammatory substances released by different macrophage subtypes, which are similarly affected by BMP signaling. The bottom right box depicts the regulatory processes involved in osteoclastogenesis (Created with BioRender.com.)

Candidate Homo sapiens genes, from OCR of the figure and alias matching: H19, RUNX1, RUNX2, ATF4, AXIN2, FRZB, DKK1, COL1A1, TWIST2, MSC, CCL2, ANGPTL4, JAG1
